# Lpin1, lipin 1 (Mus musculus)

Lipid-related gene in the LIPID MAPS Proteome Database (LMP001422). Gene ID 14245. UniProt Q91ZP3.

Synonyms: 4631420P06; Kiaa0188; Lipin1; fld; mKIAA0188
Map Location: 12 A1.1 12 7.9 cM
GO function: histone deacetylase binding (IDA); phosphatidate phosphatase activity (IDA); RNA polymerase II transcription factor binding (IDA)
GO process: actin cytoskeleton reorganization (IMP); cellular response to insulin stimulus (IMP); dephosphorylation (IDA); fatty acid catabolic process (IEA); lipid metabolic process (IMP); negative regulation of transcription from RNA polymerase II promoter (IGI); positive regulation of histone deacetylation (IMP); positive regulation of transcription from RNA polymerase II promoter (IGI); regulation of fat cell differentiation (IMP); ruffle organization (IMP); triglyceride biosynthetic process (IEA)
GO component: nucleus (IDA); transcription factor complex (IDA)
Domains: HAD-like domain; LNS2, Lipin/Ned1/Smp2; LPIN1; Lipin, N-terminal